Defective UGT1A1 causes hyperbilirubinemia

Organism: Homo sapiens
Source: Reactome R-HSA-5579002

UDP-glucuronosyltransferases (UGTs) play a major role in the conjugation and therefore elimination of potentially toxic xenobiotics and endogenous compounds. The 1-1 isoform UGT1A1 is able to act upon lipophilic bilirubin, the end product of heme breakdown. Defects in UGT1A1 can cause hyperbilirubinemia syndromes ranging from mild forms such as Gilbert syndrome (GILBS; MIM:143500) and transient familial neonatal hyperbilirubinemia (HBLRTFN; MIM:237900) to the more severe Crigler-Najjar syndromes 1 and 2 (CN1, CN2; MIM:218800 and MIM:606785) (Sticova & Jirsa 2013, Strassburg 2010, Udomuksorn et al. 2007, Costa 2006, Maruo et al. 2000).
Evidence (PubMed): 24151358, 11061796, 20955959, 16386929, 18004206

Parent pathway: Metabolic disorders of biological oxidation enzymes

Steps (the source gives no order):

Step 1. Defective UGT1A1 does not transfer GlcA from UDP-GlcA to BMG
Failed reaction: it does not take place, and no products form. Normal inputs: BMG + UDP-GlcA
Takes place in: endoplasmic reticulum lumen
Defective catalyst: UGT1A1 mutants [endoplasmic reticulum membrane], lacking its normal glucuronosyltransferase activity (EC 2.4.1.17)
Bilirubin (BIL) is a breakdown product of heme, causing death if allowed to accumulate in the blood. It is highly lipophilic and thus requires conjugation to become more water soluble to aid excretion. UGT1A1 is the only enzyme that converts bilirubin to either its monoglucuronide (BMG) or diglucuronide (BDG) conjugate. Defects in UGT1A1 can cause hyperbilirubinemia syndromes ranging from mild forms such as Gilbert syndrome (GILBS; MIM:143500) and transient familial neonatal hyperbilirubinemia (HBLRTFN; MIM:237900) to more severe Crigler-Najjar syndromes 1 and 2 (CN1, CN2; MIM:218800 and MIM:606785). Mutations causing CN1, the most severe form of hyperbilirubinemia, include Y293Mfs*69, S376F, R341*, G309E and Q357R (Ritter et al. 1992, Bosma et al. 1992, Maruo et al. 2003, Erps et al. 1994, Francoual et al. 2002).
Where:
  BMG = mono(glucosyluronic acid)bilirubin
  UDP-GlcA = UDP-alpha-D-glucuronate(3-)
  UGT1A1 mutants = any of UGT1A1 G309E, UGT1A1 L15R, UGT1A1 Q331*, UGT1A1 R341*, UGT1A1 S376F, UGT1A1 Y293Mfs*69
  UGT1A1 Y293Mfs*69: with Replacement of residues 293 to 360 by MENMELWFSLWDQWSQKFQRRKLWQLLMLWAKSLRQSCGGTLEPDHRILRTTRYLLSGYPKTICLVTR
Evidence (PubMed): 14616765, 7906695, 1634606, 1634050, 11968090

Step 2. Defective UGT1A1 does not transfer GlcA from UDP-GlcA to BIL
Failed reaction: it does not take place, and no products form. Normal inputs: BIL + UDP-GlcA
Takes place in: endoplasmic reticulum lumen
Defective catalyst: UGT1A1 mutants [endoplasmic reticulum membrane], lacking its normal glucuronosyltransferase activity (EC 2.4.1.17)
Bilirubin (BIL) is a breakdown product of heme, causing death if allowed to accumulate in the blood. It is highly lipophilic and thus requires conjugation to become more water soluble to aid excretion. UGT1A1 is the only enzyme that converts bilirubin to either its monoglucuronide (BMG) or diglucuronide (BDG) conjugate. Defects in UGT1A1 can cause hyperbilirubinemia syndromes ranging from mild forms such as Gilbert syndrome (GILBS; MIM:143500) and transient familial neonatal hyperbilirubinemia (HBLRTFN; MIM:237900) to more severe Crigler-Najjar syndromes 1 and 2 (CN1, CN2; MIM:218800 and MIM:606785). Mutations causing CN1, the most severe form of hyperbilirubinemia, include Y293Mfs*69, S376F, R341*, G309E and Q357R (Ritter et al. 1992, Bosma et al. 1992, Maruo et al. 2003, Erps et al. 1994, Francoual et al. 2002).
Where:
  BIL = bilirubin(2-)
Evidence (PubMed): 14616765, 7906695, 1634606, 1634050, 11968090

Genes (1): UGT1A1